# calcium-dependent protein kinase
KEGG ortholog K13412
Symbol: CPK
EC: 2.7.11.1

[Pathways]
  Plant hormone signal transduction (map04075)
  Plant-pathogen interaction (map04626)
  Toxoplasmosis (map05145)

[Functional classification]
  KEGG Orthology (KO) > Brite Hierarchies > Protein families: metabolism > Protein kinases
  Enzymes > 2. Transferases > 2.7  Transferring phosphorus-containing groups > 2.7.11  Protein-serine/threonine kinases > 2.7.11.1  non-specific serine/threonine protein kinase
  Protein kinases > Serine/threonine kinases: CAMK group > CDPK family

[Genes in model organisms]
  Arabidopsis thaliana (thale cress): CDPK1, CDPK2, AT1G49580, CPK33, CPK19, CPK30, CPK29, CPK6, CPK16, CPK24, CPK25, CPK20, CRK1, CPK14, CRK3, CPK2, AT3G19100, CPK9, AT3G49370, CRK, CPK13, AT3G56760, CPK32, CPK31, CPK27, CPK22, CPK21, CPK23, CPK4, CPK15, CDPK6, CPK5, CPK18, CPK26, CPK1, CPK17, CPK7, CPK34, CDPK19, CDPK9, AT5G24430, CPK28
  Oryza sativa japonica (Japanese rice): 107276318, CPK1, CPK3, CPK2, CDPK1, CPK5, CPK6, CPK7, CPK9, CPK11, CPK8, CPK12, CPK13, CPK14, 4339751, 4342059, CPK17, CDPK5, CPK19, CPK20, 4343929, 4344066, CPK21, CPK22, 4349091, CPK23, CK1, CPK24, CPK28, CPK29, 4352234, 9266580

[References]
  Urao T et al. Two genes that encode Ca(2+)-dependent protein kinases are induced by drought and high-salt stresses in Arabidopsis thaliana. Mol Gen Genet 244:331-40 (1994) PMID:8078458
  Hong Y et al. Expression of three members of the calcium-dependent protein kinase gene family in Arabidopsis thaliana. Plant Mol Biol 30:1259-75 (1996) PMID:8704134
  Harmon AC et al. CDPKs - a kinase for every Ca2+ signal? Trends Plant Sci 5:154-9 (2000) doi:10.1016/S1360-1385(00)01577-6
